Reaction: H2O + Allantoate <-> CO2 + NH3 + Ureidoglycine (SABIO-RK)

Glycine max: allantoate deiminase (EC 3.5.3.9).
  Allantoate + H2O => Ureidoglycine + NH3 + CO2; recombinant; pH 8, 30 °C; Km(Allantoate) 7.2e-05 M, specific enz. activity 0.0007167 katal g^-1, concentration(Allantoate) 3.75e-05 to 0.0012 M, kcat 37 s^-1, kcat/Km(Allantoate) 5.2e+05 M^-1 s^-1
  Allantoate + H2O => NH3 + CO2 + Ureidoglycine; recombinant; pH 8, 30 °C; specific enz. activity 0.00065 katal g^-1, concentration(Allantoate) 3.75e-05 to 0.0012 M, kcat 34 s^-1, Km(Allantoate) 0.000102 M, kcat/Km(Allantoate) 3.3e+05 M^-1 s^-1
Oryza sativa: allantoate deiminase (EC 3.5.3.9).
  Allantoate + H2O => CO2 + NH3 + Ureidoglycine; recombinant; pH 8, 30 °C; Km(Allantoate) 8.3e-05 M, kcat/Km(Allantoate) 9.4e+05 M^-1 s^-1, specific enz. activity 0.001517 katal g^-1, concentration(Allantoate) 3.75e-05 to 0.0012 M, kcat 78 s^-1